AMP biosynthesis via de novo pathway in Nocardia farcinica (strain IFM 10152)

Class: Purine metabolism

Sub-pathway: AMP from IMP
Step 1 of 2: Adenylosuccinate synthetase, gene purA (NFA_53730), UniProt Q5YNL6, EC 6.3.4.4
  IMP + L-aspartate + GTP = N(6)-(1,2-dicarboxyethyl)-AMP + GDP + phosphate + 2 H(+) [RHEA:15753]
  Cofactors: Mg(2+)
  Location: Cytoplasm
  Evidence for the pathway: by sequence model
